BirA regulon
Desulfovibrio vulgaris str. Miyazaki F, RegPrecise 3

Biological process: Biotin biosynthesis
Effector: Biotin
Regulator family: BirA
Regulator locus tag: DvMF_1000
Regulog: BirA - Desulfovibrionales
Regulator type: Transcription factor
Regulation mode: repressor
Size: 10 genes in 2 operons
Method: comparative genomics reconstruction; positions are relative to the first gene's start codon

Regulated operons:
- birA. Site: TTGTCAACC-(15)-GGTTTACAA at -38 (score 9.1). Genes: birA (DvMF_1000): Biotin-protein ligase (EC 6.3.4.15) / Biotin operon repressor.
- bioB-bioA-DVU2560-fabG-acpP-fabF-Dde_2651-bioF-bioD. Site: TTGTAAACC-(15)-GGTTGACAA at -91 (score 9.1). Genes: bioB (DvMF_1001): Biotin synthase (EC 2.8.1.6); bioA (DvMF_1002): Adenosylmethionine-8-amino-7-oxononanoate aminotransferase (EC 2.6.1.62); DVU2560 (DvMF_1003): conserved domain protein; fabG (DvMF_1004): 3-oxoacyl-[acyl-carrier protein] reductase (EC 1.1.1.100); acpP (DvMF_1005): acyl carrier protein, putative; fabF (DvMF_1006): 3-oxoacyl-[acyl-carrier-protein] synthase, KASII (EC 2.3.1.41); Dde_2651 (DvMF_1007): hypothetical thioesterase domain protein; bioF (DvMF_1008): 8-amino-7-oxononanoate synthase (EC 2.3.1.47); bioD (DvMF_1009): Dethiobiotin synthetase (EC 6.3.3.3).
